EC 2.3.1.229: 4-coumaroyl-homoserine lactone synthase (BRENDA)
Reaction: 4-Coumaroyl-CoA + S-adenosyl-L-methionine = CoA + S-methyl-5'-thioadenosine + N-(4-coumaroyl)-L-homoserine lactone
Class: Transferases > Acyltransferases > Transferring groups other than aminoacyl groups
Synonyms: acyl-homoserine lactone synthase, acyl-HSL synthase, autoinducer (acylhomoserine lactone) synthase, p-coumaryl-homoserine lactone synthase, RpaI

Schaefer, A.; Greenberg, E.; Oliver, C.; Oda, Y.; Huang, J.; Bittan-Banin, G.; Peres, C.; Schmidt, S.; Juhaszova, K.; Sufrin, J.; Harwood, C. A new class of homoserine lactone quorum-sensing signals (2008), Nature, 454, 595-599.
Organisms: Rhodopseudomonas palustris, Rhodopseudomonas palustris ATCC BAA-98
Protein: rpaI (Q6NCZ6) [Rhodopseudomonas palustris, Rhodopseudomonas palustris ATCC BAA-98]
Natural substrates and products: 4-coumaroyl-CoA + S-adenosyl-L-methionine -> CoA + S-methyl-5'-thioadenosine + N-(4-coumaroyl)-L-homoserine lactone [Rhodopseudomonas palustris, Rhodopseudomonas palustris ATCC BAA-98]; enzyme uses environmental 4-coumaric acid rather than fatty acids from cellular pools [Rhodopseudomonas palustris, Rhodopseudomonas palustris ATCC BAA-98]
Expression: the bacterium has a signal receptor with homology to fatty acyl-homoserine lactone receptors that responds to 4-coumaroyl-homoserine lactone to regulate global gene expression [Rhodopseudomonas palustris]
Names used: acyl-homoserine lactone synthase [Rhodopseudomonas palustris]; acyl-HSL synthase [Rhodopseudomonas palustris]; autoinducer (acylhomoserine lactone) synthase [Rhodopseudomonas palustris]

Kang, S.Y.; Lee, J.K.; Jang, J.H.; Hwang, B.Y.; Hong, Y.S. Production of phenylacetyl-homoserine lactone analogs by artificial biosynthetic pathway in Escherichia coli (2015), Microb. Cell Fact., 14, 191.
Organisms: Rhodopseudomonas palustris
Cloning: expression in Escherichia coli
Application: synthesis (development of an artificial biosynthetic process for phenylacetyl-homoserine lactone analogs, including cinnamoyl-homoserine lactone, 4-coumaroyl-homoserine lactone, caffeoyl-homoserine lactone, and feruloyl-homoserine lactone, using coexpression of the codon-optimized synthase RpaI and 4-coumaroyl-CoA ligase 4CL2nt, EC 6.2.1.12, in Escherichia coli. De novo production of p-coumaroyl-homoserine lactone in Escherichia coli can be achieved by expression of the rpaI gene in addition to 4-coumaroyl-CoA biosynthetic genes. The yields for 4-coumaroyl-homoserine lactone reach 93 and 142 mg/l in the S-adenosyl-L-methionine and L-methionine feeding culture, respectively)
Names used: RpaI

Kang, S.; Kim, B.; Heo, K.; Jang, J.; Kim, W.; Hong, Y. Production of bacterial quorum sensing antagonists, caffeoyl- and Feruloyl-HSL, by an artificial biosynthetic pathway (2017), J. Microbiol. Biotechnol., 27, 2104-2111 .
Organisms: Rhodopseudomonas palustris, Rhodopseudomonas palustris ATCC BAA-98
Protein: rpaI (Q6NCZ6) [Rhodopseudomonas palustris, Rhodopseudomonas palustris ATCC BAA-98]
Cloning: engineered biosynthetic pathways for the phenylacetyl-homoserine lactones analogs in Escherichia coli with N-acyl-homoserine lactone synthase (RpaI) from Rhodopseudomonas palustris, tyrosine ammonia lyase (TAL) from Saccharothrix espanaensis, coumarate 3-hydroxylase (Sam5) from S. espanaensis, caffeic acid O-methyltransferase (COM) from Arabidopsis thaliana, and p-coumarate-CoA ligase (4CL) from Nicotiana tabacum [Rhodopseudomonas palustris]
Application: synthesis (production of bacterial quorum sensing antagonists, caffeoyl- and Feruloyl-HSL, by an artificial biosynthetic pathway. An Escherichia coli system containing artificial biosynthetic pathways that yield phenylacetyl-homoserine lactones from simple carbon sources. The artificial biosynthetic pathways contain the LuxI-type synthase gene (rpaI) in addition to caffeoyl-CoA and feruloyl-CoA biosynthetic genes, respectively. The yields for caffeoyl-phenylacetyl-homoserine lactone and feruloyl-phenylacetyl-homoserine lactone are 97.1 and 65.2 mg/l, respectively, by tyrosine-overproducing Escherichia coli with a L-methionine feeding strategy) [Rhodopseudomonas palustris]
Names used: pcoumaroyl-HSL synthase [Rhodopseudomonas palustris]; RpaI [Rhodopseudomonas palustris]

Dong, S.; Nhu-Lam, M.; Nagarajan, R.; Nair, S. Structure-guided biochemical analysis of quorum signal synthase specificities (2020), ACS Chem. Biol., 15, 1497-1504.
Organisms: Rhodopseudomonas palustris, Rhodopseudomonas palustris ATCC BAA-98
Protein: rpaI (Q6NCZ6) [Rhodopseudomonas palustris, Rhodopseudomonas palustris ATCC BAA-98]
Substrates and products: 4-coumaroyl-CoA + S-adenosyl-L-methionine -> CoA + S-methyl-5'-thioadenosine + N-(4-coumaroyl)-L-homoserine lactone [Rhodopseudomonas palustris, Rhodopseudomonas palustris ATCC BAA-98]; 4-O-methylcinnamoyl-CoA + S-adenosyl-L-methionine -> CoA + S-methyl-5'-thioadenosine + N-(4-O-methylcinnamoyl)-L-homoserine lactone [Rhodopseudomonas palustris, Rhodopseudomonas palustris ATCC BAA-98]
KM: 0.0026 mM for 4-coumaroyl-CoA (pH not specified in the publication, temperature not specified in the publication) [Rhodopseudomonas palustris]
Variants: Q124A (mutant shows increased activity with 4-O-methylcinnamoyl-CoA, yielding about 80% N-(4-O-methylcinnamoyl)-L-homoserine lactone) [Rhodopseudomonas palustris]
Crystal structure: in complex with CoA and p-coumaroyl S-adenosyl-L-homocysteine, to 1.85 A resolution. The CoA binding pocket is lined with hydrophobic residues, including Ile 28, Tyr29, Trp35, Val106, and Trp147. The indole platform comprises residues Trp146 and Trp147 [Rhodopseudomonas palustris]
Names used: RpaI [Rhodopseudomonas palustris]